MNXR207118: reaction in the MetaNetX namespace

Reaction: 10fthf5glu[c] (MNXM1563635) = (2E)-Tetradecenoyl-ACP (MNXM1563652) + H2O (WATER)
Not balanced or not checked.
Compounds:
- 10fthf5glu[c] (MNXM1563635; vmhM:HC01335), C14H27O2S*, charge 0, SMILES [*]SC(=O)C[C@H](O)CCCCCCCCCCC
- (2E)-Tetradecenoyl-ACP (MNXM1563652; vmhM:HC01603), C14H25OS*, charge 0, SMILES [*]SC(=O)/C=C/CCCCCCCCCCC
- H2O (WATER; mnx:WATER), H2O, charge 0, SMILES [H]O[H]

The same reaction in each source database:
- VMH r0702: 10fthf5glu[c] => Water + (2E)-Tetradecenoyl-ACP
